Curated chemical-gene interactions, Comparative Toxicogenomics Database
Organism: Homo sapiens

The compound results in decreased activity of protein:
- KCNN3 (PMID 17486140)

Interactions in context:
- the compound inhibits the reaction [6,7-dichloro-1H-indole-2,3-dione 3-oxime results in increased activity of KCNN3 protein] (PMID 17486140)

Compound: bicuculline methobromide (MeSH C036615)
